1,2-Dimethylhydrazine (part 2 of 4)
Rattus norvegicus, Comparative Toxicogenomics Database, MeSH D019813

- [APC protein affects the susceptibility to 1,2-Dimethylhydrazine] which results in decreased expression of OR7C70 mRNA (PMID 27840820)
- [APC protein affects the susceptibility to 1,2-Dimethylhydrazine] which results in decreased expression of OR8A1 mRNA (PMID 27840820)
- [APC protein affects the susceptibility to 1,2-Dimethylhydrazine] which results in decreased expression of OR8B101 mRNA (PMID 27840820)
- [APC protein affects the susceptibility to 1,2-Dimethylhydrazine] which results in decreased expression of OR8B56 mRNA (PMID 27840820)
- [APC protein affects the susceptibility to 1,2-Dimethylhydrazine] which results in decreased expression of OR8H6 mRNA (PMID 27840820)
- [APC protein affects the susceptibility to 1,2-Dimethylhydrazine] which results in decreased expression of OR9G10 mRNA (PMID 27840820)
- [APC protein affects the susceptibility to 1,2-Dimethylhydrazine] which results in decreased expression of OXGR1 mRNA (PMID 27840820)
- [APC protein affects the susceptibility to 1,2-Dimethylhydrazine] which results in decreased expression of PABPC6 mRNA (PMID 27840820)
- [APC protein affects the susceptibility to 1,2-Dimethylhydrazine] which results in decreased expression of PARG mRNA (PMID 27840820)
- [APC protein affects the susceptibility to 1,2-Dimethylhydrazine] which results in decreased expression of PAX6 mRNA (PMID 27840820)
- [APC protein affects the susceptibility to 1,2-Dimethylhydrazine] which results in decreased expression of PCDH9 mRNA (PMID 27840820)
- [APC protein affects the susceptibility to 1,2-Dimethylhydrazine] which results in decreased expression of PCDHB7 mRNA (PMID 27840820)
- [APC protein affects the susceptibility to 1,2-Dimethylhydrazine] which results in decreased expression of PDLIM3 mRNA (PMID 27840820)
- [APC protein affects the susceptibility to 1,2-Dimethylhydrazine] which results in decreased expression of PGBD5 mRNA (PMID 27840820)
- [APC protein affects the susceptibility to 1,2-Dimethylhydrazine] which results in decreased expression of PHF14 mRNA (PMID 27840820)
- [APC protein affects the susceptibility to 1,2-Dimethylhydrazine] which results in decreased expression of PLCB3 mRNA (PMID 27840820)
- [APC protein affects the susceptibility to 1,2-Dimethylhydrazine] which results in decreased expression of POLDIP3 mRNA (PMID 27840820)
- [APC protein affects the susceptibility to 1,2-Dimethylhydrazine] which results in decreased expression of PPEF2 mRNA (PMID 27840820)
- [APC protein affects the susceptibility to 1,2-Dimethylhydrazine] which results in decreased expression of PRAMEL1 mRNA (PMID 27840820)
- [APC protein affects the susceptibility to 1,2-Dimethylhydrazine] which results in decreased expression of PREX1 mRNA (PMID 27840820)
- [APC protein affects the susceptibility to 1,2-Dimethylhydrazine] which results in decreased expression of PTGER3 mRNA (PMID 27840820)
- [APC protein affects the susceptibility to 1,2-Dimethylhydrazine] which results in decreased expression of PTGES2 mRNA (PMID 27840820)
- [APC protein affects the susceptibility to 1,2-Dimethylhydrazine] which results in decreased expression of PTGS1 mRNA (PMID 27840820)
- [APC protein affects the susceptibility to 1,2-Dimethylhydrazine] which results in decreased expression of PTPRT mRNA (PMID 27840820)
- [APC protein affects the susceptibility to 1,2-Dimethylhydrazine] which results in decreased expression of RGS17 mRNA (PMID 27840820)
- [APC protein affects the susceptibility to 1,2-Dimethylhydrazine] which results in decreased expression of RHOX10 mRNA (PMID 27840820)
- [APC protein affects the susceptibility to 1,2-Dimethylhydrazine] which results in decreased expression of RICTOR mRNA (PMID 27840820)
- [APC protein affects the susceptibility to 1,2-Dimethylhydrazine] which results in decreased expression of RNF6 mRNA (PMID 27840820)
- [APC protein affects the susceptibility to 1,2-Dimethylhydrazine] which results in decreased expression of RPL10L mRNA (PMID 27840820)
- [APC protein affects the susceptibility to 1,2-Dimethylhydrazine] which results in decreased expression of RT1-CE12 mRNA (PMID 27840820)
- [APC protein affects the susceptibility to 1,2-Dimethylhydrazine] which results in decreased expression of RT1-M1-5 mRNA (PMID 27840820)
- [APC protein affects the susceptibility to 1,2-Dimethylhydrazine] which results in decreased expression of SCTR mRNA (PMID 27840820)
- [APC protein affects the susceptibility to 1,2-Dimethylhydrazine] which results in decreased expression of SEC1 mRNA (PMID 27840820)
- [APC protein affects the susceptibility to 1,2-Dimethylhydrazine] which results in decreased expression of SFTPA1 mRNA (PMID 27840820)
- [APC protein affects the susceptibility to 1,2-Dimethylhydrazine] which results in decreased expression of SH2B1 mRNA (PMID 27840820)
- [APC protein affects the susceptibility to 1,2-Dimethylhydrazine] which results in decreased expression of SH3BP2 mRNA (PMID 27840820)
- [APC protein affects the susceptibility to 1,2-Dimethylhydrazine] which results in decreased expression of SIX4 mRNA (PMID 27840820)
- [APC protein affects the susceptibility to 1,2-Dimethylhydrazine] which results in decreased expression of SLCO2B1 mRNA (PMID 27840820)
- [APC protein affects the susceptibility to 1,2-Dimethylhydrazine] which results in decreased expression of SNX33 mRNA (PMID 27840820)
- [APC protein affects the susceptibility to 1,2-Dimethylhydrazine] which results in decreased expression of SPACA1 mRNA (PMID 27840820)
- [APC protein affects the susceptibility to 1,2-Dimethylhydrazine] which results in decreased expression of SPATA3 mRNA (PMID 27840820)
- [APC protein affects the susceptibility to 1,2-Dimethylhydrazine] which results in decreased expression of STAB2 mRNA (PMID 27840820)
- [APC protein affects the susceptibility to 1,2-Dimethylhydrazine] which results in decreased expression of SVS1 mRNA (PMID 27840820)
- [APC protein affects the susceptibility to 1,2-Dimethylhydrazine] which results in decreased expression of SYT3 mRNA (PMID 27840820)
- [APC protein affects the susceptibility to 1,2-Dimethylhydrazine] which results in decreased expression of TAS2R144 mRNA (PMID 27840820)
- [APC protein affects the susceptibility to 1,2-Dimethylhydrazine] which results in decreased expression of TFAP2B mRNA (PMID 27840820)
- [APC protein affects the susceptibility to 1,2-Dimethylhydrazine] which results in decreased expression of TIMM44 mRNA (PMID 27840820)
- [APC protein affects the susceptibility to 1,2-Dimethylhydrazine] which results in decreased expression of TLL2 mRNA (PMID 27840820)
- [APC protein affects the susceptibility to 1,2-Dimethylhydrazine] which results in decreased expression of TMX4 mRNA (PMID 27840820)
- [APC protein affects the susceptibility to 1,2-Dimethylhydrazine] which results in decreased expression of TNFRSF13C mRNA (PMID 27840820)
- [APC protein affects the susceptibility to 1,2-Dimethylhydrazine] which results in decreased expression of TPTE2 mRNA (PMID 27840820)
- [APC protein affects the susceptibility to 1,2-Dimethylhydrazine] which results in decreased expression of TSPAN9 mRNA (PMID 27840820)
- [APC protein affects the susceptibility to 1,2-Dimethylhydrazine] which results in decreased expression of TSSK3 mRNA (PMID 27840820)
- [APC protein affects the susceptibility to 1,2-Dimethylhydrazine] which results in decreased expression of TWIST2 mRNA (PMID 27840820)
- [APC protein affects the susceptibility to 1,2-Dimethylhydrazine] which results in decreased expression of UGT2B17 mRNA (PMID 27840820)
- [APC protein affects the susceptibility to 1,2-Dimethylhydrazine] which results in decreased expression of USF1 mRNA (PMID 27840820)
- [APC protein affects the susceptibility to 1,2-Dimethylhydrazine] which results in decreased expression of USF2 mRNA (PMID 27840820)
- [APC protein affects the susceptibility to 1,2-Dimethylhydrazine] which results in decreased expression of VOM1R49 mRNA (PMID 27840820)
- [APC protein affects the susceptibility to 1,2-Dimethylhydrazine] which results in decreased expression of VOM2R22 mRNA (PMID 27840820)
- [APC protein affects the susceptibility to 1,2-Dimethylhydrazine] which results in decreased expression of VOM2R36 mRNA (PMID 27840820)
- [APC protein affects the susceptibility to 1,2-Dimethylhydrazine] which results in decreased expression of VOM2R38 mRNA (PMID 27840820)
- [APC protein affects the susceptibility to 1,2-Dimethylhydrazine] which results in decreased expression of VOM2R51 mRNA (PMID 27840820)
- [APC protein affects the susceptibility to 1,2-Dimethylhydrazine] which results in decreased expression of VWA5B1 mRNA (PMID 27840820)
- [APC protein affects the susceptibility to 1,2-Dimethylhydrazine] which results in decreased expression of ZFP219 mRNA (PMID 27840820)
- [APC protein affects the susceptibility to 1,2-Dimethylhydrazine] which results in decreased expression of ZFP354C mRNA (PMID 27840820)
- [APC protein affects the susceptibility to 1,2-Dimethylhydrazine] which results in decreased expression of ZFP641 mRNA (PMID 27840820)
- [APC protein affects the susceptibility to 1,2-Dimethylhydrazine] which results in decreased expression of ZFP787 mRNA (PMID 27840820)
- [APC protein affects the susceptibility to 1,2-Dimethylhydrazine] which results in decreased expression of ZMYM3 mRNA (PMID 27840820)
- [APC protein affects the susceptibility to 1,2-Dimethylhydrazine] which results in increased expression of APOA4 mRNA (PMID 27840820)
- [APC protein affects the susceptibility to 1,2-Dimethylhydrazine] which results in increased expression of ARC mRNA (PMID 27840820)
- [APC protein affects the susceptibility to 1,2-Dimethylhydrazine] which results in increased expression of ARHGAP28 mRNA (PMID 27840820)
- [APC protein affects the susceptibility to 1,2-Dimethylhydrazine] which results in increased expression of ARHGEF4 mRNA (PMID 27840820)
- [APC protein affects the susceptibility to 1,2-Dimethylhydrazine] which results in increased expression of ATF6 mRNA (PMID 27840820)
- [APC protein affects the susceptibility to 1,2-Dimethylhydrazine] which results in increased expression of ATP2B1 mRNA (PMID 27840820)
- [APC protein affects the susceptibility to 1,2-Dimethylhydrazine] which results in increased expression of ATP6V1C2 mRNA (PMID 27840820)
- [APC protein affects the susceptibility to 1,2-Dimethylhydrazine] which results in increased expression of ATP7A mRNA (PMID 27840820)
- [APC protein affects the susceptibility to 1,2-Dimethylhydrazine] which results in increased expression of BICC1 mRNA (PMID 27840820)
- [APC protein affects the susceptibility to 1,2-Dimethylhydrazine] which results in increased expression of BST1 mRNA (PMID 27840820)
- [APC protein affects the susceptibility to 1,2-Dimethylhydrazine] which results in increased expression of CCDC50 mRNA (PMID 27840820)
- [APC protein affects the susceptibility to 1,2-Dimethylhydrazine] which results in increased expression of CCDC80 mRNA (PMID 27840820)
- [APC protein affects the susceptibility to 1,2-Dimethylhydrazine] which results in increased expression of CCDC82 mRNA (PMID 27840820)
- [APC protein affects the susceptibility to 1,2-Dimethylhydrazine] which results in increased expression of CCNL1 mRNA (PMID 27840820)
- [APC protein affects the susceptibility to 1,2-Dimethylhydrazine] which results in increased expression of CCR6 mRNA (PMID 27840820)
- [APC protein affects the susceptibility to 1,2-Dimethylhydrazine] which results in increased expression of CD19 mRNA (PMID 27840820)
- [APC protein affects the susceptibility to 1,2-Dimethylhydrazine] which results in increased expression of CD248 mRNA (PMID 27840820)
- [APC protein affects the susceptibility to 1,2-Dimethylhydrazine] which results in increased expression of CD36 mRNA (PMID 27840820)
- [APC protein affects the susceptibility to 1,2-Dimethylhydrazine] which results in increased expression of CD40 mRNA (PMID 27840820)
- [APC protein affects the susceptibility to 1,2-Dimethylhydrazine] which results in increased expression of CEMIP2 mRNA (PMID 27840820)
- [APC protein affects the susceptibility to 1,2-Dimethylhydrazine] which results in increased expression of CENPM mRNA (PMID 27840820)
- [APC protein affects the susceptibility to 1,2-Dimethylhydrazine] which results in increased expression of CHSY1 mRNA (PMID 27840820)
- [APC protein affects the susceptibility to 1,2-Dimethylhydrazine] which results in increased expression of COX6C-PS1 mRNA (PMID 27840820)
- [APC protein affects the susceptibility to 1,2-Dimethylhydrazine] which results in increased expression of CPSF2 mRNA (PMID 27840820)
- [APC protein affects the susceptibility to 1,2-Dimethylhydrazine] which results in increased expression of CRYAB mRNA (PMID 27840820)
- [APC protein affects the susceptibility to 1,2-Dimethylhydrazine] which results in increased expression of CSPG4 mRNA (PMID 27840820)
- [APC protein affects the susceptibility to 1,2-Dimethylhydrazine] which results in increased expression of CXCL13 mRNA (PMID 27840820)
- [APC protein affects the susceptibility to 1,2-Dimethylhydrazine] which results in increased expression of CXCL9 mRNA (PMID 27840820)
- [APC protein affects the susceptibility to 1,2-Dimethylhydrazine] which results in increased expression of DAPP1 mRNA (PMID 27840820)
- [APC protein affects the susceptibility to 1,2-Dimethylhydrazine] which results in increased expression of DCN mRNA (PMID 27840820)
- [APC protein affects the susceptibility to 1,2-Dimethylhydrazine] which results in increased expression of DEFB40 mRNA (PMID 27840820)
- [APC protein affects the susceptibility to 1,2-Dimethylhydrazine] which results in increased expression of DEFB43 mRNA (PMID 27840820)
- [APC protein affects the susceptibility to 1,2-Dimethylhydrazine] which results in increased expression of DRD4 mRNA (PMID 27840820)
- [APC protein affects the susceptibility to 1,2-Dimethylhydrazine] which results in increased expression of EGR1 mRNA (PMID 27840820)
- [APC protein affects the susceptibility to 1,2-Dimethylhydrazine] which results in increased expression of EGR2 mRNA (PMID 27840820)
- [APC protein affects the susceptibility to 1,2-Dimethylhydrazine] which results in increased expression of EIF4E3 mRNA (PMID 27840820)
- [APC protein affects the susceptibility to 1,2-Dimethylhydrazine] which results in increased expression of ELF5 mRNA (PMID 27840820)
- [APC protein affects the susceptibility to 1,2-Dimethylhydrazine] which results in increased expression of ELN mRNA (PMID 27840820)
- [APC protein affects the susceptibility to 1,2-Dimethylhydrazine] which results in increased expression of ENC1 mRNA (PMID 27840820)
- [APC protein affects the susceptibility to 1,2-Dimethylhydrazine] which results in increased expression of EREG mRNA (PMID 27840820)
- [APC protein affects the susceptibility to 1,2-Dimethylhydrazine] which results in increased expression of ETNK1 mRNA (PMID 27840820)
- [APC protein affects the susceptibility to 1,2-Dimethylhydrazine] which results in increased expression of FABP1 mRNA (PMID 27840820)
- [APC protein affects the susceptibility to 1,2-Dimethylhydrazine] which results in increased expression of FABP4 mRNA (PMID 27840820)
- [APC protein affects the susceptibility to 1,2-Dimethylhydrazine] which results in increased expression of FBXO10 mRNA (PMID 27840820)
- [APC protein affects the susceptibility to 1,2-Dimethylhydrazine] which results in increased expression of FCMR mRNA (PMID 27840820)
- [APC protein affects the susceptibility to 1,2-Dimethylhydrazine] which results in increased expression of FOXR1 mRNA (PMID 27840820)
- [APC protein affects the susceptibility to 1,2-Dimethylhydrazine] which results in increased expression of FRZB mRNA (PMID 27840820)
- [APC protein affects the susceptibility to 1,2-Dimethylhydrazine] which results in increased expression of GDF3 mRNA (PMID 27840820)
- [APC protein affects the susceptibility to 1,2-Dimethylhydrazine] which results in increased expression of GEN1 mRNA (PMID 27840820)
- [APC protein affects the susceptibility to 1,2-Dimethylhydrazine] which results in increased expression of GFRA3 mRNA (PMID 27840820)
- [APC protein affects the susceptibility to 1,2-Dimethylhydrazine] which results in increased expression of GGACT mRNA (PMID 27840820)
- [APC protein affects the susceptibility to 1,2-Dimethylhydrazine] which results in increased expression of GLDC mRNA (PMID 27840820)
- [APC protein affects the susceptibility to 1,2-Dimethylhydrazine] which results in increased expression of GLYCAM1 mRNA (PMID 27840820)
- [APC protein affects the susceptibility to 1,2-Dimethylhydrazine] which results in increased expression of GPR155 mRNA (PMID 27840820)
- [APC protein affects the susceptibility to 1,2-Dimethylhydrazine] which results in increased expression of GPR18 mRNA (PMID 27840820)
- [APC protein affects the susceptibility to 1,2-Dimethylhydrazine] which results in increased expression of GPR4 mRNA (PMID 27840820)
- [APC protein affects the susceptibility to 1,2-Dimethylhydrazine] which results in increased expression of GPX8 mRNA (PMID 27840820)
- [APC protein affects the susceptibility to 1,2-Dimethylhydrazine] which results in increased expression of GRAMD1C mRNA (PMID 27840820)
- [APC protein affects the susceptibility to 1,2-Dimethylhydrazine] which results in increased expression of GSTA5 mRNA (PMID 27840820)
- [APC protein affects the susceptibility to 1,2-Dimethylhydrazine] which results in increased expression of GTSE1 mRNA (PMID 27840820)
- [APC protein affects the susceptibility to 1,2-Dimethylhydrazine] which results in increased expression of HBB mRNA (PMID 27840820)
- [APC protein affects the susceptibility to 1,2-Dimethylhydrazine] which results in increased expression of HOXB6 mRNA (PMID 27840820)
- [APC protein affects the susceptibility to 1,2-Dimethylhydrazine] which results in increased expression of HOXB7 mRNA (PMID 27840820)
- [APC protein affects the susceptibility to 1,2-Dimethylhydrazine] which results in increased expression of HOXD10 mRNA (PMID 27840820)
- [APC protein affects the susceptibility to 1,2-Dimethylhydrazine] which results in increased expression of IGF1 mRNA (PMID 27840820)
- [APC protein affects the susceptibility to 1,2-Dimethylhydrazine] which results in increased expression of IL1RL1 mRNA (PMID 27840820)
- [APC protein affects the susceptibility to 1,2-Dimethylhydrazine] which results in increased expression of IL20 mRNA (PMID 27840820)
- [APC protein affects the susceptibility to 1,2-Dimethylhydrazine] which results in increased expression of ITK mRNA (PMID 27840820)
- [APC protein affects the susceptibility to 1,2-Dimethylhydrazine] which results in increased expression of KAP mRNA (PMID 27840820)
- [APC protein affects the susceptibility to 1,2-Dimethylhydrazine] which results in increased expression of KITLG mRNA (PMID 27840820)
- [APC protein affects the susceptibility to 1,2-Dimethylhydrazine] which results in increased expression of KLKB1 mRNA (PMID 27840820)
- [APC protein affects the susceptibility to 1,2-Dimethylhydrazine] which results in increased expression of LAMA5 mRNA (PMID 27840820)
- [APC protein affects the susceptibility to 1,2-Dimethylhydrazine] which results in increased expression of LCORL mRNA (PMID 27840820)
- [APC protein affects the susceptibility to 1,2-Dimethylhydrazine] which results in increased expression of LGALS1 mRNA (PMID 27840820)
- [APC protein affects the susceptibility to 1,2-Dimethylhydrazine] which results in increased expression of LHFPL6 mRNA (PMID 27840820)
- [APC protein affects the susceptibility to 1,2-Dimethylhydrazine] which results in increased expression of LPAR3 mRNA (PMID 27840820)
- [APC protein affects the susceptibility to 1,2-Dimethylhydrazine] which results in increased expression of LVRN mRNA (PMID 27840820)
- [APC protein affects the susceptibility to 1,2-Dimethylhydrazine] which results in increased expression of MADCAM1 mRNA (PMID 27840820)
- [APC protein affects the susceptibility to 1,2-Dimethylhydrazine] which results in increased expression of MCC mRNA (PMID 27840820)
- [APC protein affects the susceptibility to 1,2-Dimethylhydrazine] which results in increased expression of MCPT8L2 mRNA (PMID 27840820)
- [APC protein affects the susceptibility to 1,2-Dimethylhydrazine] which results in increased expression of MEF2A mRNA (PMID 27840820)
- [APC protein affects the susceptibility to 1,2-Dimethylhydrazine] which results in increased expression of MME mRNA (PMID 27840820)
- [APC protein affects the susceptibility to 1,2-Dimethylhydrazine] which results in increased expression of MSR1 mRNA (PMID 27840820)
- [APC protein affects the susceptibility to 1,2-Dimethylhydrazine] which results in increased expression of MTARC1 mRNA (PMID 27840820)
- [APC protein affects the susceptibility to 1,2-Dimethylhydrazine] which results in increased expression of MYLK mRNA (PMID 27840820)
- [APC protein affects the susceptibility to 1,2-Dimethylhydrazine] which results in increased expression of NAB2 mRNA (PMID 27840820)
- [APC protein affects the susceptibility to 1,2-Dimethylhydrazine] which results in increased expression of NACC1 mRNA (PMID 27840820)
- [APC protein affects the susceptibility to 1,2-Dimethylhydrazine] which results in increased expression of NAT8L mRNA (PMID 27840820)
- [APC protein affects the susceptibility to 1,2-Dimethylhydrazine] which results in increased expression of NECTIN1 mRNA (PMID 27840820)
- [APC protein affects the susceptibility to 1,2-Dimethylhydrazine] which results in increased expression of NIM1K mRNA (PMID 27840820)
- [APC protein affects the susceptibility to 1,2-Dimethylhydrazine] which results in increased expression of NKD1 mRNA (PMID 27840820)
- [APC protein affects the susceptibility to 1,2-Dimethylhydrazine] which results in increased expression of NPHP4 mRNA (PMID 27840820)
- [APC protein affects the susceptibility to 1,2-Dimethylhydrazine] which results in increased expression of NXPE3 mRNA (PMID 27840820)
- [APC protein affects the susceptibility to 1,2-Dimethylhydrazine] which results in increased expression of OR6C35 mRNA (PMID 27840820)
- [APC protein affects the susceptibility to 1,2-Dimethylhydrazine] which results in increased expression of OTUD7B mRNA (PMID 27840820)
- [APC protein affects the susceptibility to 1,2-Dimethylhydrazine] which results in increased expression of PDLIM5 mRNA (PMID 27840820)
- [APC protein affects the susceptibility to 1,2-Dimethylhydrazine] which results in increased expression of PF4 mRNA (PMID 27840820)
- [APC protein affects the susceptibility to 1,2-Dimethylhydrazine] which results in increased expression of PGR mRNA (PMID 27840820)
- [APC protein affects the susceptibility to 1,2-Dimethylhydrazine] which results in increased expression of PIK3AP1 mRNA (PMID 27840820)
- [APC protein affects the susceptibility to 1,2-Dimethylhydrazine] which results in increased expression of POM121L2 mRNA (PMID 27840820)
- [APC protein affects the susceptibility to 1,2-Dimethylhydrazine] which results in increased expression of POPDC2 mRNA (PMID 27840820)
- [APC protein affects the susceptibility to 1,2-Dimethylhydrazine] which results in increased expression of PRAMEF12 mRNA (PMID 27840820)
- [APC protein affects the susceptibility to 1,2-Dimethylhydrazine] which results in increased expression of PRF1 mRNA (PMID 27840820)
- [APC protein affects the susceptibility to 1,2-Dimethylhydrazine] which results in increased expression of PRL2A1 mRNA (PMID 27840820)
